Clindamycin Anti-Bacterial Action Pathway (SMP0122858, PW124195)

Organism: Homo sapiens
Category: Metabolite Pathway / Drug Action

Compounds and other labels in the diagram:
Clindamycin; Inhibition; Protein

Description:
Clindamycin is a semi-synthetic antibiotic that is related to lincomycin, which is a naturally occurring lincosamide from the organism Streptomyces lincolnensis. Clindamycin has largely replaced lincomycin as treatment as it has better properties. It can be taken orally in a capsule, as a cream, or an injection intravenously or intramuscularly. This antibiotic is used to treat a variety of infections including and not limited to bone or joint infections, strep throat, ear infections, pneumonia and acne. It mainly targets anaerobic bacteria, gram-positive cocci and bacilli and gram-negative bacilli meaning it has a very narrow spectrum of activity. Clindamycin's mechanism of action works by inhibiting the 23S rRNA which is a component of the 50S subunit of bacteria ribosomes. Clindamycin resembles the L-Pro-Met-tRNA which can bind within the subunit, but in Clindamycin's case, it inhibits further protein synthesis. It impedes both the assembly of the ribosomal subunits as well as initiation dissociation of peptidyl-tRNA from the ribosomes halting translation. Sometimes Clindamycin is administered with other antibiotics that can interrupt cell membranes allowing their entry, as well as clindamycin can also just be administered by itself and taken up in transporters.

References:
PMID 29126136